MNXR147191: thioglucosidase

Reaction: Sugar + a thiol = a thioglucoside + H2O
Not balanced or not checked.
Compounds:
- Sugar (MNXM3094; keggC:C11477)
- a thiol (MNXM54; chebi:29256), H4S*, charge 0, SMILES [H]S[*]([H])([H])[H]
- a thioglucoside (MNXM732627; metacycM:Thioglucosides), C6H11O5S*, charge 0, SMILES [*]SC1O[C@H](CO)[C@@H](O)[C@H](O)[C@H]1O
- H2O (WATER; mnx:WATER), H2O, charge 0, SMILES [H]O[H]
EC numbers: 3.2.1.147 (thioglucosidase)

The same reaction in each source database:
- MetaCyc RXN-9946: a thioglucoside + H2O => a sugar + a thiol
